TOP1: pathway-derived functional interactions
Reactome functional interaction network. Organism: Homo sapiens.

- TOP1 is acted on by [activation] CASP3, CASP6.
- TOP1 is acted on by [catalysis, shared input] SUMO1, UBE2I.
- TOP1 is acted on by [expression control] STAT1.